A compound

[Properties]
- Formula: C23H29NO6
- Exact mass: 415.1995
- Mol weight: 415.48

This compound is Alpinine.
KEGG compound C09331

[Cross-references]
- CAS: 14028-90-1
- PubChem: 11522
- ChEBI: 2610
- KNApSAcK: C00001800
- J-GLOBAL: J14.478I
